OptFlux repository model iCY1106: Carbohydrate Metabolism:Inositol phosphate metabolism
Organism: an organism that the file does not name
17 reactions and 22 genes.

reaction | equation | compartment | EC | gene rule | PMID
MAL0185: Acetolactate synthase | pyruvate + H+ + 2-oxobutanoate -> CO2 + (s)-2-aceto-2-hydroxybutanoate | mitochondrion | 2.2.1.6 | MA-120-147 and MA-120-150 and MA-182-73 | -
MAL0189: phosphatidylinositol bisphosphatase | H2O + 1-Phosphatidyl-1D-myo-inositol 3,4-bisphosphate -> H+ + orthophosphate + 1-phosphatidyl-1d-myo-inositol 3-phosphate | cytoplasm | 3.1.3.66 | MA-210-29 | -
MAL0187: 1-phosphatidylinositol 4-kinase | adenosine 5'-triphosphate + H2O + 1-phosphatidyl-1d-myo-inositol 3-phosphate -> adenosine 5'-diphosphate + orthophosphate + 1-phosphatidyl-1d-myo-inositol 4-phosphate | cytoplasm | 2.7.1.67 | (MA-326-98) or (MA-182-81) or (MA-90-284) | -
MAL0188: 1-phosphatidylinositol-4-phosphate 5-kinase | adenosine 5'-triphosphate + H+ + 1-phosphatidyl-1d-myo-inositol 4-phosphate -> adenosine 5'-diphosphate + 1-phosphatidyl-1d-myo-inositol 4,5-bisphosphates | cytoplasm | 2.7.1.68 | (MA-090-453) or (MA-297-552) | -
MAL0190: aspartate carbamoyltransferase | H2O + Phosphatidylinositol-3,4,5-trisphosphate <-> H+ + orthophosphate + 1-phosphatidyl-1d-myo-inositol 4,5-bisphosphates | cytoplasm | 3.1.3.67 | MA-184-417 | -
MAL0191: phosphoinositide phospholipase C | H2O + 1-phosphatidyl-1d-myo-inositol 4,5-bisphosphates <-> H+ + 1D-myo-inositol 1,4,5-trisphosphate + 1,2-Diacyl-sn-glycerol | cytoplasm | 3.1.4.11 | MA-213-419 | -
MAL0193: 1-phosphatidylinositol-3-phosphate 5-kinase | adenosine 5'-triphosphate + H+ + 1-phosphatidyl-1d-myo-inositol 3-phosphate -> adenosine 5'-diphosphate + 1-phosphatidyl-1d-myo-inositol 3,5-bisphosphate | cytoplasm | 2.7.1.150 | MA-111-24 | -
MAL0192: inositol-3,4-bisphosphate 4-phosphatase | H+ + H2O + D-myo-Inositol 3,4-bisphosphate -> orthophosphate + 1d-myo-inositol 3-phosphate | mitochondrion | 3.1.3.66 | MA-210-19 | -
MAL0194: myo-inositol-1(or 4)-monophosphatase | H+ + H2O + inositol 4-phosphate -> orthophosphate + myo-inositol | cytoplasm | 3.1.3.25 | MA-213-355 | -
MAL0196: CDP-diacylglycerol-inositol 3-phosphatidyltransferase | myo-inositol + cdpdiacylglycerol <-> 1-phosphatidyl-1d-myo-inositols + cytidine-5'-monophosphate | cytoplasm | 2.7.8.11 | MA-213-551 | -
MAL0186: phosphatidylinositol 3-kinase | adenosine 5'-triphosphate + H+ + 1-phosphatidyl-1d-myo-inositols -> adenosine 5'-diphosphate + 1-phosphatidyl-1d-myo-inositol 3-phosphate | cytoplasm | 2.7.1.137 | (MA-072-102) or (MA-334-451) | -
MAL0197: myo-inositol-1-phosphate synthase | alpha-d-glucose 6-phosphate <-> 1d-myo-inositol 3-phosphate | cytoplasm | 5.5.1.4 | MA-153-326 | -
MAL0195: inositol-phosphate phosphatase | H+ + H2O + 1d-myo-inositol 3-phosphate -> orthophosphate + myo-inositol | cytoplasm | 3.1.3.25 | (MA-213-355) or (MA-120-492) | -
MAL0199: MINPP1; multiple inositol-polyphosphate phosphatase | H+ + H2O + 1D-myo-Inositol 1,3,4,5-tetrakisphosphate -> orthophosphate + 1D-myo-inositol 1,4,5-trisphosphate | cytoplasm | 3.1.3.62 | MA-153-184 | -
MAL0200: inositol-polyphosphate multikinase | adenosine 5'-triphosphate + Inositol 1,4,5,6-tetrakisphosphate -> H+ + adenosine 5'-diphosphate + Inositol 1,3,4,5,6-pentakisphosphate | cytoplasm | 2.7.1.151 | MA-072-79 | -
MAL0198: inositol-pentakisphosphate 2-kinase | adenosine 5'-triphosphate + Inositol 1,3,4,5,6-pentakisphosphate -> H+ + adenosine 5'-diphosphate + Phytate;myo-Inositol hexakisphosphate | cytoplasm | 2.7.1.158 | MA-334-342 | -
MAL0201: 1D-myo-Inositol-1,2-cyclic-phosphate 2-inositolphosphohydrolase;myo-inositol-1(or 4)-monophosphatase | 2 H2O + 1D-myo-inositol 1,2-cyclic phosphate -> orthophosphate + myo-inositol | cytoplasm | 3.1.3.25 | MA-213-355 | -